ankyrin repeat and SAM domain-containing protein 4B
KEGG ortholog K21414
Symbol: ANKS4B, HARP

[Functional classification]
- KEGG Orthology (KO) > Brite Hierarchies > Protein families: genetic information processing > Membrane trafficking
- KEGG Orthology (KO) > Brite Hierarchies > Protein families: signaling and cellular processes > Cilium and associated proteins
- Membrane trafficking > Endoplasmic reticulum (ER) - Golgi transport > Others > Others
- Cilium and associated proteins > Primary cilia and associated proteins > USH complex and associated proteins

[Genes in model organisms]
- Homo sapiens (human): ANKS4B
- Mus musculus (house mouse): Anks4b
- Rattus norvegicus (rat): Anks4b
- Danio rerio (zebrafish): anks4b

[References]
- Crawley SW et al. ANKS4B Is Essential for Intermicrovillar Adhesion Complex Formation. Dev Cell 36:190-200 (2016) doi:10.1016/j.devcel.2015.12.022
- Johnston AM et al. Harp (harmonin-interacting, ankyrin repeat-containing protein), a novel protein that interacts with harmonin in epithelial tissues. Genes Cells 9:967-82 (2004) doi:10.1111/j.1365-2443.2004.00776.x
